neurosporene biosynthesis

Organisms with evidence: Cereibacter sphaeroides, Rhodobacter capsulatus
Source: PlantCyc 17.0

Reactions in order:
1. 2 geranylgeranyl pyrophosphate => prephytoene pyrophosphate + pyrophosphate (EC 2.5.1.32; 2.5.1.32-RXN)
   enzyme: prephytoene synthase [Arabidopsis thaliana], encoded by PSY (AT5G17230); evidence: PMID 8016277, 9351247, 12805607. Note: Phytoene synthase (PSY) catalyzes the committed step to carotenoids. The enzyme converts all-trans-geranyl-geranyl diphosphate, produced by the upstream methylerythritol phosphate pathway and geranylgeranyl pyrophosphate synthase, to 15-cis-phytoene. A cDNA encoding phytoene synthase (PSY) was isolated from Arabidopsis thaliana based on the PSY1 cDNA of tomato. Phytoene synthase catalyzes the dimerization of two molecules of geranylgeranyl pyrophosphate to phytoene. The PSY gene was overexpressed in Arabidopsis seedlings resulting in a significant increase of one the phytoene successor intermediate β-carotene. It has been demonstrated in phytochrome mutants of Arabidopsis thaliana that the expression of PSY is under the control of phytochrome.
   enzyme: prephytoene diphosphate synthase [Zea mays], encoded by PSY1 (GRMZM2G300348); evidence: PMID 12354969, 8722797, 15793573. Note: The PSY1 gene of maize (originally named Y1 for the phenotype of yellow endosperm) was the first carotenoid biosynthetic gene isolated from a monocotyledonous plant, although its exact function was not known at the time. The gene was subsequently sequenced and found to encode phytoene synthase. The cDNA was later stably transformed, along with several homologous genes from other organisms, into inherently carotenogenic maize callus, and the performance of the various PSY genes was estimated in terms of both the absolute amounts of carotenoid produced and in the proportion of highly colored calli. The Maize gene was found to be the most efficacious, with a high carotenoid content, and was thus chosen to be used in the construction of an improved Golden Rice strain (β-carotene-producing rice).
   enzyme: prephytoene diphosphate synthase [Narcissus pseudonarcissus], encoded by PSY; located in thylakoid membrane; evidence: PMID 8953242, 8653112, 9288918, 10634784. Note: A cDNA encoding phytoene synthase was cloned from a Narcissus pseudonarcissus flower cDNA library, and the corresponding protein was overexpressed in insect cells using the baculovirus lipofection system. The protein contains an N-terminal transit peptide, and a version in which that sequence has been removed had a much higher activity than the full-length enzyme. The shortened form bound quantitatively to lipid bilayers, and required galactolipids for catalytic activity. Antibodies raised against the recombinant enzyme revealed the presence of two distinct forms of the protein in the cells - a membrane-bound active form and a soluble inactive form, present in the chromoplast stroma. The soluble form forms a protein complex that also conrtains a 70-kDa heat-shock-protein (Hsp70) protein. The soluble form can associate with protein-free liposomal membranes made from chromoplast lipids, and upon addition of FAD becomes active. Once activated, FAD is not required for continuing activity. In a different study the cDNA was cloned and used for in vitro transcription and translation. The recombinant protein was imported into isolated pea chloroplasts, resulting in its truncation by 3kD, and its localization was studied. It was shown that upon import the protein binds specifically to thylakoid membranes. It has been suggested that phytoene synthase form a complex with phytoene desaturase in the stroma prior to binding to the membranes. In a later study, the gene was cloned into rice, as part of engineering an β-carotene synthetic pathway into the rice endosperm (the resulting strain known as Golden Rice).
   enzyme: phytoene synthase [Chlamydomonas reinhardtii], encoded by g1866.t1
2. prephytoene pyrophosphate => 15-cis-phytoene + pyrophosphate (EC 2.5.1.32; RXNARA-8002)
   enzyme: phytoene synthase [Arabidopsis thaliana], encoded by PSY (AT5G17230); evidence: PMID 8016277, 9351247, 12805607. Note: Phytoene synthase (PSY) catalyzes the committed step to carotenoids. The enzyme converts all-trans-geranyl-geranyl diphosphate, produced by the upstream methylerythritol phosphate pathway and geranylgeranyl pyrophosphate synthase, to 15-cis-phytoene. A cDNA encoding phytoene synthase (PSY) was isolated from Arabidopsis thaliana based on the PSY1 cDNA of tomato. Phytoene synthase catalyzes the dimerization of two molecules of geranylgeranyl pyrophosphate to phytoene. The PSY gene was overexpressed in Arabidopsis seedlings resulting in a significant increase of one the phytoene successor intermediate β-carotene. It has been demonstrated in phytochrome mutants of Arabidopsis thaliana that the expression of PSY is under the control of phytochrome.
   enzyme: phytoene synthase [Zea mays], encoded by PSY1 (GRMZM2G300348); evidence: PMID 12354969, 8722797, 15793573. Note: The PSY1 gene of maize (originally named Y1 for the phenotype of yellow endosperm) was the first carotenoid biosynthetic gene isolated from a monocotyledonous plant, although its exact function was not known at the time. The gene was subsequently sequenced and found to encode phytoene synthase. The cDNA was later stably transformed, along with several homologous genes from other organisms, into inherently carotenogenic maize callus, and the performance of the various PSY genes was estimated in terms of both the absolute amounts of carotenoid produced and in the proportion of highly colored calli. The Maize gene was found to be the most efficacious, with a high carotenoid content, and was thus chosen to be used in the construction of an improved Golden Rice strain (β-carotene-producing rice).
   enzyme: phytoene synthase [Narcissus pseudonarcissus], encoded by PSY; located in thylakoid membrane; evidence: PMID 8953242, 8653112, 9288918, 10634784. Note: A cDNA encoding phytoene synthase was cloned from a Narcissus pseudonarcissus flower cDNA library, and the corresponding protein was overexpressed in insect cells using the baculovirus lipofection system. The protein contains an N-terminal transit peptide, and a version in which that sequence has been removed had a much higher activity than the full-length enzyme. The shortened form bound quantitatively to lipid bilayers, and required galactolipids for catalytic activity. Antibodies raised against the recombinant enzyme revealed the presence of two distinct forms of the protein in the cells - a membrane-bound active form and a soluble inactive form, present in the chromoplast stroma. The soluble form forms a protein complex that also conrtains a 70-kDa heat-shock-protein (Hsp70) protein. The soluble form can associate with protein-free liposomal membranes made from chromoplast lipids, and upon addition of FAD becomes active. Once activated, FAD is not required for continuing activity. In a different study the cDNA was cloned and used for in vitro transcription and translation. The recombinant protein was imported into isolated pea chloroplasts, resulting in its truncation by 3kD, and its localization was studied. It was shown that upon import the protein binds specifically to thylakoid membranes. It has been suggested that phytoene synthase form a complex with phytoene desaturase in the stroma prior to binding to the membranes. In a later study, the gene was cloned into rice, as part of engineering an β-carotene synthetic pathway into the rice endosperm (the resulting strain known as Golden Rice).
   enzyme: phytoene synthase [Chlamydomonas reinhardtii], encoded by g1866.t1
3. 15-cis-phytoene + an oxidized electron carrier => all-trans phytofluene + a reduced two electron carrier (EC 1.14.99.-; RXN-8023)
   enzyme: phytoene desaturase [Arabidopsis thaliana], gene not recorded; evidence: PMID 9914519. Note: The enzyme phytoene desaturase (PYD) from Arabidopsis thaliana was expressed in E. coli and its function demonstrated.
4. all-trans phytofluene + an oxidized electron carrier => all-trans-ζ-carotene + a reduced two electron carrier (EC 1.14.99.-; RXN-8024)
   enzyme: phytoene desaturase [Arabidopsis thaliana], gene not recorded; evidence: PMID 9914519. Note: The enzyme phytoene desaturase (PYD) from Arabidopsis thaliana was expressed in E. coli and its function demonstrated.
5. all-trans-ζ-carotene + an oxidized electron carrier => all-trans neurosporene + a reduced two electron carrier (EC 1.14.99.30; RXN-8022)
   enzyme: ζ-carotene desaturase [Arabidopsis thaliana], gene not recorded; evidence: PMID 9914519. Note: In light ζ-Carotene meets the stereospecific requirements of ζ-carotene desaturase and pro-lycopene is formed. The enzyme has been recombinantly expressed and purified in E. coli and its function demonstrated.

Genes (3): PSY, PSY1, g1866.t1

Identifier: PWY-6287
Pathway class: C40 Carotenoid Biosynthesis
Part of: trans-lycopene biosynthesis I
Linked pathways: all-trans neurosporene -> trans-lycopene biosynthesis II (oxygenic phototrophs and green sulfur bacteria); geranylgeranyl pyrophosphate -> geranylgeranyl pyrophosphate biosynthesis
